Glycerolipid Metabolism (SMP0000039, PW000144)

Organism: Homo sapiens
Category: Metabolite Pathway / Metabolic

Steps:
1. 3-Phosphoglyceric acid + Adenosine triphosphate <=> Glyceric acid + Adenosine diphosphate; enzyme: Glycerate kinase (GLYCTK); EC 2.7.1.31; in Cytoplasm
2. Glyceric acid + NADP + Water <=> Glyceraldehyde + NADPH; enzyme: Aldehyde dehydrogenase, dimeric NADP-preferring (ALDH3A1); EC 1.2.1.5; in Cytosol
3. Glyceraldehyde + NADP <=> Glycerol + NADPH; enzyme: Aldose reductase (AKR1B1); EC 1.1.1.21; in Cytoplasm
4. Adenosine triphosphate + Glycerol => Glycerol 3-phosphate + Adenosine diphosphate; in Cytoplasm
5. Glycerol 3-phosphate + NAD <=> NADH + Dihydroxyacetone phosphate; enzyme: Glycerol-3-phosphate dehydrogenase [NAD(+)], cytoplasmic (GPD1); EC 1.1.1.8; in Cytoplasm
6. Quinone + Dihydroxyacetone phosphate => Hydroquinone + Glycerol 3-phosphate; enzyme: Glycerol-3-phosphate dehydrogenase, mitochondrial (GPD2); EC 1.1.5.3; in Mitochondrial Outer Membrane
7. Glycerol 3-phosphate [Endoplasmic Reticulum Membrane] + Palmityl-CoA [Endoplasmic Reticulum Membrane] => Coenzyme A [Mitochondrial Outer Membrane] + LPA(16:0/0:0) [Endoplasmic Reticulum Membrane]; enzyme: Glycerol-3-phosphate acyltransferase 1, mitochondrial (GPAM) in Endoplasmic Reticulum Membrane; EC 2.3.1.15
8. Palmityl-CoA [Endoplasmic Reticulum Membrane] + LPA(16:0/0:0) [Endoplasmic Reticulum Membrane] => PA(16:0/16:0) [Mitochondrial Outer Membrane] + Coenzyme A [Mitochondrial Outer Membrane]; enzyme: 1-acyl-sn-glycerol-3-phosphate acyltransferase alpha (AGPAT1) in Endoplasmic Reticulum Membrane; EC 2.3.1.51
9. PA(16:0/16:0) => Phosphate + DG(16:0/16:0/0:0); enzyme: Lipid phosphate phosphohydrolase 2 (PLPP2); EC 3.1.3.4; in Mitochondrial Outer Membrane
10. DG(16:0/16:0/0:0) + Palmityl-CoA => Coenzyme A + TG(16:0/16:0/16:0)[iso]; enzyme: 1-acyl-sn-glycerol-3-phosphate acyltransferase alpha (AGPAT1); EC 2.3.1.51; in Cytosol
11. TG(16:0/16:0/16:0)[iso] [Extracellular Space] + Water [Cell Membrane] => DG(16:0/16:0/0:0) [Cell Membrane] + Palmitic acid [Cell Membrane]; enzyme: Lipoprotein lipase (LPL) in Extracellular Space; EC 3.1.1.34
12. DG(16:0/16:0/0:0) [Mitochondrial Outer Membrane] + Adenosine triphosphate [Mitochondrial Outer Membrane] => PA(16:0/16:0) [Mitochondrial Outer Membrane] + Adenosine diphosphate [Endoplasmic Reticulum Membrane]
13. Water + PA(16:0/16:0) => Phosphate + DG(16:0/16:0/0:0); enzyme: Lipid phosphate phosphohydrolase 1 (PLPP1); EC 3.1.3.4; in Endoplasmic Reticulum Membrane
14. DG(16:0/16:0/0:0) + Water => MG(0:0/16:0/0:0) + Palmitic acid; enzyme: Hepatic triacylglycerol lipase (LIPC); EC 3.1.1.3; in Extracellular Space
15. MG(0:0/16:0/0:0) + Water => Glycerol + Palmitic acid; enzyme: Hepatic triacylglycerol lipase (LIPC); EC 3.1.1.3; in Extracellular Space
16. TG(16:0/16:0/16:0)[iso] + Water => DG(16:0/16:0/0:0) + Palmitic acid; enzyme: Hepatic triacylglycerol lipase (LIPC); EC 3.1.1.3; in Cytosol

Linked pathways:
Glycolysis (SMP0000040) via 3-Phosphoglyceric acid; Fatty Acid Metabolism (SMP0000051) via Palmitic acid

Proteins:
Aldehyde dehydrogenase, dimeric NADP-preferring (ALDH3A1, P30838); Lipid phosphate phosphohydrolase 2 (PLPP2, O43688); Hepatic triacylglycerol lipase (LIPC, P11150); Lipid phosphate phosphohydrolase 1 (PLPP1, O14494); Lipoprotein lipase (LPL, P06858); Glycerol-3-phosphate acyltransferase 1, mitochondrial (GPAM, Q9HCL2); Glycerol-3-phosphate dehydrogenase [NAD(+)], cytoplasmic (GPD1, P21695); Glycerate kinase (GLYCTK, Q8IVS8); 1-acyl-sn-glycerol-3-phosphate acyltransferase alpha (AGPAT1, Q99943); Glycerol-3-phosphate dehydrogenase, mitochondrial (GPD2, P43304); Aldose reductase (AKR1B1, P15121)

Metabolites:
3-Phosphoglyceric acid; Adenosine diphosphate; Adenosine triphosphate; Coenzyme A; DG(16:0/16:0/0:0); Dihydroxyacetone phosphate; Glyceraldehyde; Glyceric acid; Glycerol; Glycerol 3-phosphate; Hydroquinone; LPA(16:0/0:0); MG(0:0/16:0/0:0); NAD; NADH; NADP; NADPH; PA(16:0/16:0); Palmitic acid; Palmityl-CoA; Phosphate; Quinone; TG(16:0/16:0/16:0)[iso]; Water

Description:
The glycerolipid metabolism pathway describes the synthesis of glycerolipids such as monoacylglycerols (MAGs), diacylglycerols (DAGs), triacylglycerols (TAGs), phosphatidic acids (PAs), and lysophosphatidic acids (LPAs). The process begins with cytoplasmic 3-phosphoglyceric acid (a product of glycolysis). This molecule is dephosphorylated via the enzyme glycerate kinase to produce glyceric acid. Glyceric acid is then transformed to glycerol (via the action of aldehyde dehydrogenase and aldose reductase). The free, cytoplasmic glycerol can then be phosphorylated to glycerol-3-phosphate through the action of glycerol kinase. Glycerol-3-phosphate can then enter the endoplasmic reticulum where glycerol-3-phosphate acyltransferase (GPAT) may combine various acyl-CoA moieties (which donate acyl groups) to form lysophosphatidic (LPA) or phosphatidic acid (PA). The resulting phosphatidic acids can be dephosphorylated via lipid phosphate phosphohydrolase (also known as phosphatidate phosphatase) to produce diacylglycerols (DAGs). The resulting DAGs can be converted into triacylglycerols (TAGs) via the addition of another acyl group (contributed via acyl-CoA) and the action of 1-acyl-sn-glycerol-3-phosphate acyltransferase. Extracellularly, the triacylglycerols (TAGs) can be converted to monoacylglycerols (MAGs) through the action of hepatic triacylglycerol lipase. In addition to this cytoplasmic route of glycerolipid synthesis, another route via mitochondrial synthesis also exists. This route begins with glycerol-3-phosphate, which can be either derived from dihydroxyacetone phosphate (DHAP), a product of glycolysis (usually in the cytoplasm of liver or adipose tissue cells) or from glycerol itself. Glycerol-3-phosphate in the mitochondria is first acylated via acyl-coenzyme A (acyl-CoA) through the action of mitochondrial glycerol-3-phosphate acyltransferase to form lysophosphatidic acid (LPA). Once synthesized, lysophosphatidic acid is then acylated with another molecule of acyl-CoA via the action of 1-acyl-sn-glycerol-3-phosphate acetyltransferase to yield phosphatidic acid. Phosphatidic acid is then dephosphorylated to form diacylglycerol. Specifically, diacylglycerol is formed by the action of phosphatidate phosphatase (also known as lipid phosphate phosphohydrolase) on phosphatidic acid coupled with the release of a phosphate. The phosphatase exists as 3 isozymes. Diacylglycerol is a precursor to triacylglycerol (triglyceride), which is formed in the addition of a third fatty acid to the diacylglycerol by the action of diglyceride acyltransferase. Since diacylglycerol is synthesized via phosphatidic acid, it will usually contain a saturated fatty acid at the C-1 position on the glycerol moiety and an unsaturated fatty acid at the C-2 position. When the body uses stored fat as a source of energy, glycerol and fatty acids are released into the bloodstream. Fatty acids, stored as triglycerides in humans, are an important and a particularly rich source of energy. The energy yield from a gram of fatty acids is approximately 9 kcal/g (39 kJ/g), compared to 4 kcal/g (17 kJ/g) for carbohydrates. Since the hydrocarbon portion of fatty acids is hydrophobic, these molecules can be stored in a relatively anhydrous (water-free) environment. Fatty acids can hold more than six times the amount of energy than sugars on a weight basis. In other words, if you relied on sugars or carbohydrates to store energy, then you would need to carry 67.5 lb (31 kg) of glycogen to have the energy equivalent to 10 lb (5 kg) of fat.

References:
PMID 28411173, PMID 16905614, PMID 7961664, PMID 17389595, PMID 11807558, PMID 16498400, PMID 18216768, PMID 15823040, PMID 17098933, PMID 22345606, PMID 11751875